A KEGG ortholog group

## Pathways
* Nucleocytoplasmic transport (map03013)
* Protein processing in endoplasmic reticulum (map04141)
* mTOR signaling pathway (map04150)
* Amyotrophic lateral sclerosis (map05014)

## Functional classification
* KEGG Orthology (KO) > Brite Hierarchies > Protein families: genetic information processing > Messenger RNA biogenesis
* KEGG Orthology (KO) > Brite Hierarchies > Protein families: genetic information processing > Membrane trafficking
* Messenger RNA biogenesis > Eukaryotic type > mRNA surveillance and transport factors > Transport factors > Nuclear pore complex
* Membrane trafficking > Protein recycling > Rab GTPases and associated proteins > Rab11 associated proteins
* Membrane trafficking > Endoplasmic reticulum (ER) - Golgi transport > Forward pathways > Coat protein complex II (COP-II)
* Membrane trafficking > Autophagy > Other autophagy associated proteins > SEACAT/GATOR2 complex

The ortholog described above: protein transport protein SEC13
KEGG ortholog K14004
Symbol: SEC13

## Genes in model organisms
* Homo sapiens (human): SEC13
* Mus musculus (house mouse): Sec13
* Drosophila melanogaster (fruit fly): Sec13
* Caenorhabditis elegans (nematode): npp-20
* Saccharomyces cerevisiae (budding yeast): SEC13
* Arabidopsis thaliana (thale cress): AT2G30050, AT3G01340
* Rattus norvegicus (rat): Sec13
* Danio rerio (zebrafish): sec13
* Schizosaccharomyces pombe (fission yeast): sec13
* Oryza sativa japonica (Japanese rice): 4328228, 4334673, 4342827

## Cross-references
* COG: COG2319
* TC: 1.I.1.1

## References
* Lederkremer GZ et al. Structure of the Sec23p/24p and Sec13p/31p complexes of COPII. Proc Natl Acad Sci U S A 98:10704-9 (2001) doi:10.1073/pnas.191359398
* Swaroop A et al. Molecular characterization of a novel human gene, SEC13R, related to the yeast secretory pathway gene SEC13, and mapping to a conserved linkage group on human chromosome 3p24-p25 and mouse chromosome 6. Hum Mol Genet 3:1281-6 (1994) PMID:7987303
